Pathway figure: Mammary Development and Breast Cancer: The Role of Stem Cells
Paper: Mammary Development and Breast Cancer: The Role of Stem Cells. C. Ercan, et al. Curr Mol Med. ;11(4):270-285. PMC4051995, Fig. (2)
Automatic matches of the figure's words to Homo sapiens gene names (unchecked): NOTCH1, NOTCH4, NOTCH2, NOTCH3

Caption: Notch signaling is activated by proteolytic cleavages followed by the release and translocation of Notch intracellular domain to the nucleus where it acts on downstream targets by binding the transcription factor CSL to activate Hes/Hey family genes which are involved in cell growth, differentiation, and survival.
